MNXR200864: reaction in the MetaNetX namespace

Reaction: acetate (MNXM26) + serotonin (MNXM357) = N-acetylserotonin (MNXM731095) + H2O (WATER)
Mass and charge balanced.

The same reaction in each source database:
- Rhea 67196: N-acetylserotonin + H2O = serotonin + acetate
